# Anks3-NPHP1 complex

Organism: Mammalia
Source: CORUM
Cell line: HEK 293T cells
Purification: coimmunoprecipitation
Reference: PMID 25671767

Subunits (2):
- Anks3: Ankyrin repeat and SAM domain-containing protein 3
- NPHP1: Nephrocystin-1

Functions: kidney development; cilium
